Pathway figure: Liquid Movement Across the Surface Epithelium of Large Airways
Paper: Liquid Movement Across the Surface Epithelium of Large Airways. Lucy A. Chambers, et al. Respir Physiol Neurobiol. ;159(3):256-270. PMC2696130, Figure 8

Caption: A, 1000 mM NaCl is deposited on airway surfaces following inhalation of nebulized ∼6% hypertonic saline. B, in NL airways, the increase in the NaCl concentration following HS deposition increases the electrochemical driving force for Na+ to move transcellularly through ENaC (orange arrows) as well as increasing the electrochemical driving force for Na+ to move through the paracellular pathway (not shown). Importantly, the unphysiologically large increase in the ASL Cl- concentration now generates a sufficiently large electrochemical driving force for transcellular Cl- absorption via CFTR, with the some Cl- also moving through the paracellular path (∼33%; not shown). The Na+ and Cl- that enters the cell in response to the HS-induced NaCl concentration gradient on the airway surface exits the cell through the basolateral Na+-K+-ATPase, a basolateral Cl- channel and the Na+-K+-2Cl- cotransporter (not shown). Concomitantly, H2O moves in the opposite direction from the serosa into the ASL both through aquaporins and paracellularly (green arrows) to increase ASL height, although due to the rapid, passive transcellular absorption of NaCl, the NaCl-dependent increase in ASL height is less than would be predicted if all 1000 mM NaCl remained on airway surfaces. C, following this period of rapid equilibration, ASL height is moderately raised as compared to A. D, Due to dilution of sensor molecules in the ASL, isotonic Na+ led absorption returns ASL height to a depth of 7 μm. E, even though an increased electrochemical gradient for Cl- entry is also generated by HS addition in CF airways, Cl- cannot enter the cell due to the absence of the CFTR Cl- channel in the apical membrane. Since Cl- is not absorbed to preserve electroneutrality, this also retards Na+ absorption (orange arrows). Thus, NaCl absorption must occur in CF airways via the paracellular pathway (not shown) which has only ∼33% of the capacity of the transcellular pathway. This results in a smaller dissipation of available osmoles and a larger steady state ASL height (F). G, Isotonic Na+ hyperabsorption results in isonoic removal of this ASL with time.
